MNXR191196: Superoxide dismutase

Reaction: 2 superoxide (MNXM1107906) + 2 H(+) (MNXM1) = H2O2 (MNXM732620) + O2 (MNXM735438)
Mass and charge balanced.
EC numbers: 1.15.1.1 (superoxide dismutase)

The same reaction in each source database:
- BiGG SPODM (Superoxide dismutase): Hydrogen peroxide + O2 O2 = 2 H+ + 2 Superoxide anion
- BiGG SPODM_1 (Superoxide dismutase): Hydrogen peroxide + O2 O2 = 2 Superoxide anion
- BiGG SPODMe (Superoxide dismutase, extracellular): Hydrogen peroxide + O2 O2 = 2 H+ + 2 Superoxide anion
- BiGG SPODMl (Superoxide dismutase,lysosome): Hydrogen peroxide + O2 O2 = 2 H+ + 2 Superoxide anion
- BiGG SPODMm (Superoxide dismutase): Hydrogen peroxide + O2 O2 = 2 H+ + 2 Superoxide anion
- BiGG SPODMn (Superoxide dismutase, nuclear): Hydrogen peroxide + O2 O2 = 2 H+ + 2 Superoxide anion
- BiGG SPODMpp (Superoxide dismutase): Hydrogen peroxide + O2 O2 = 2 H+ + 2 Superoxide anion
- BiGG SPODMx (Superoxide dismutase, peroxisome): Hydrogen peroxide + O2 O2 = 2 H+ + 2 Superoxide anion
- KEGG R00275 (superoxide:superoxide oxidoreductase): 2 Superoxide + 2 H+ <=> Hydrogen peroxide + Oxygen
- MetaCyc SUPEROX-DISMUT-RXN: 2 superoxide + 2 H+ => hydrogen peroxide + dioxygen
- Rhea 20696: 2 superoxide + 2 H(+) = H2O2 + O2
- ModelSEED rxn00206 (superoxide:superoxide oxidoreductase; Cu,Zn-SOD; Cu-Zn superoxide dismutase; Fe-SOD; Mn-SOD; R00275; SOD-1; SOD-2; SOD-3; SOD-4; SODF; SODS; Superoxide dismutase; Superoxide:superoxide oxidoreductase; copper-zinc superoxide dismutase; cuprein; cytocuprein; erythrocuprein; ferrisuperoxide dismutase; hemocuprein; hepatocuprein; superoxidase dismutase; superoxide dismutase; superoxide dismutase I; superoxide dismutase II; superoxidedismutase): 2 H+ + 2 O2- = O2 + H2O2
- ModelSEED rxn27269 (SOD-1; Cu,Zn-SOD; Cu-Zn superoxide dismutase; Fe-SOD; Mn-SOD; SOD-2; SOD-3; SOD-4; SODF; SODS; SUPEROX-DISMUT-RXN.d; Superoxide dismutase; Superoxide:superoxide oxidoreductase; copper-zinc superoxide dismutase; cuprein; cytocuprein; erythrocuprein; ferrisuperoxide dismutase; hemocuprein; hepatocuprein; superoxidase dismutase; superoxide dismutase; superoxide dismutase I; superoxide dismutase II; superoxide:superoxide oxidoreductase; superoxidedismutase): 2 H+ + 2 O2- = O2 + H2O2
- ModelSEED rxn27270 (SOD-1; Cu,Zn-SOD; Cu-Zn superoxide dismutase; Fe-SOD; Mn-SOD; SOD-2; SOD-3; SOD-4; SODF; SODS; SUPEROX-DISMUT-RXN.m; Superoxide dismutase; Superoxide:superoxide oxidoreductase; copper-zinc superoxide dismutase; cuprein; cytocuprein; erythrocuprein; ferrisuperoxide dismutase; hemocuprein; hepatocuprein; superoxidase dismutase; superoxide dismutase; superoxide dismutase I; superoxide dismutase II; superoxide:superoxide oxidoreductase; superoxidedismutase): 2 H+ + 2 O2- = O2 + H2O2
- ModelSEED rxn27271 (SOD-1; Cu,Zn-SOD; Cu-Zn superoxide dismutase; Fe-SOD; Mn-SOD; SOD-2; SOD-3; SOD-4; SODF; SODS; SUPEROX-DISMUT-RXN.p; Superoxide dismutase; Superoxide:superoxide oxidoreductase; copper-zinc superoxide dismutase; cuprein; cytocuprein; erythrocuprein; ferrisuperoxide dismutase; hemocuprein; hepatocuprein; superoxidase dismutase; superoxide dismutase; superoxide dismutase I; superoxide dismutase II; superoxide:superoxide oxidoreductase; superoxidedismutase): 2 H+ + 2 O2- = O2 + H2O2
- ModelSEED rxn27272 (SOD-1; Cu,Zn-SOD; Cu-Zn superoxide dismutase; Fe-SOD; Mn-SOD; SOD-2; SOD-3; SOD-4; SODF; SODS; SUPEROX-DISMUT-RXN.x; Superoxide dismutase; Superoxide:superoxide oxidoreductase; copper-zinc superoxide dismutase; cuprein; cytocuprein; erythrocuprein; ferrisuperoxide dismutase; hemocuprein; hepatocuprein; superoxidase dismutase; superoxide dismutase; superoxide dismutase I; superoxide dismutase II; superoxide:superoxide oxidoreductase; superoxidedismutase): 2 H+ + 2 O2- = O2 + H2O2
- ModelSEED rxn30523 (superoxide dismutase, extracellular; Cu,Zn-SOD; Cu-Zn superoxide dismutase; Fe-SOD; Mn-SOD; SOD-1; SOD-2; SOD-3; SOD-4; SODF; SODS; SODe; Superoxide dismutase; Superoxide:superoxide oxidoreductase; copper-zinc superoxide dismutase; cuprein; cytocuprein; erythrocuprein; ferrisuperoxide dismutase; hemocuprein; hepatocuprein; superoxidase dismutase; superoxide dismutase; superoxide dismutase I; superoxide dismutase II; superoxide:superoxide oxidoreductase; superoxidedismutase): 2 H+ + 2 O2- = O2 + H2O2
- ModelSEED rxn32404 (Superoxide dismutase; Cu,Zn-SOD; Cu-Zn superoxide dismutase; Fe-SOD; Mn-SOD; SOD-1; SOD-2; SOD-3; SOD-4; SODF; SODS; Superoxide:superoxide oxidoreductase; copper-zinc superoxide dismutase; cuprein; cytocuprein; erythrocuprein; ferrisuperoxide dismutase; hemocuprein; hepatocuprein; rxn1558_v; superoxidase dismutase; superoxide dismutase; superoxide dismutase I; superoxide dismutase II; superoxide:superoxide oxidoreductase; superoxidedismutase): 2 H+ + 2 O2- = O2 + H2O2
- VMH SPODM: 2 h + 2 superoxide => O2 + Hydrogen peroxide
- VMH SPODMe: 2 h + 2 superoxide => Hydrogen peroxide + O2
- VMH SPODMm: 2 h + 2 superoxide => O2 + Hydrogen peroxide
- VMH SPODMn: 2 h + 2 superoxide => Hydrogen peroxide + O2
- VMH SPODMx: 2 h + 2 superoxide => O2 + Hydrogen peroxide
